C8x-C8y:*-C6a:N5y+S2x-N5x+S2x; N5y-N5x:C1b-*:C8x+C8y-C8y+C8y
KEGG reaction class RC03255 (atom-type changes at the reaction centre, the different atoms and the matched atoms)

## Substrate-product pairs
Thiamin monophosphate / 2-(2-Carboxy-4-methylthiazol-5-yl)ethyl phosphate

## Reactions
4-Amino-5-hydroxymethyl-2-methylpyrimidine diphosphate + 2-(2-Carboxy-4-methylthiazol-5-yl)ethyl phosphate <=> Thiamin monophosphate + Diphosphate + CO2 (R10712)

## Pathways
Thiamine metabolism (rn00730)
Metabolic pathways (rn01100)
Biosynthesis of cofactors (rn01240)

## Orthologs
thiamine-phosphate pyrophosphorylase [EC:2.5.1.3] (K00788)
hydroxymethylpyrimidine kinase / phosphomethylpyrimidine kinase / thiamine-phosphate diphosphorylase [EC:2.7.1.49 2.7.4.7 2.5.1.3] (K14153)
thiamine-phosphate diphosphorylase / hydroxyethylthiazole kinase [EC:2.5.1.3 2.7.1.50] (K14154)
hydroxymethylpyrimidine kinase / phosphomethylpyrimidine kinase / thiamine-phosphate diphosphorylase [EC:2.7.1.49 2.7.4.7 2.5.1.3] (K21219)
thiamine-phosphate diphosphorylase [EC:2.5.1.3] (K21220)
